CASP9 (caspase 9, apoptosis-related cysteine peptidase)
Signalling relations curated in SPIKE. Organism: Homo sapiens.

- Member of: apoptosome (complex); caspases, initiator (family)
- Upstream: CARD8 inhibits (-) CASP9 by physical interaction [Pathan 2001, PMID 11408476]
- Upstream: E2F1 activates (+) CASP9 by transcription regulation. Generated from Curie catalysis cre917 and reaction () [Calzone 2008, PMID 18319725]
- Upstream: BIRC5 inhibits (-) CASP9 by physical interaction [O'Connor 2000, PMID 11069302]
- Upstream: BIRC6 inhibits (-) CASP9 by physical interaction [Hao 2004, PMID 15300255]
- Upstream: BIRC3 inhibits (-) CASP9 by physical interaction [Deveraux 1998, PMID 9545235] [Deveraux QL 1999, PMID 9990849]
- Upstream: CYCS activates (+) CASP9. Extracted automatically from Kegg XML filespath:hsa04210
- Upstream: ABL1 activates (+) CASP9 by phosphorylation [Colicelli 2010, PMID 20841568] [Raina 2005, PMID 15657060]
- Upstream: MAPK1 inhibits (-) CASP9 by phosphorylation [Allan 2003, PMID 12792650]
- Upstream: RARA activates (+) CASP9 by transcription regulation [Donato 2005, PMID 16166294]
- Upstream: RARA regulates (effect not stated) CASP9 by transcription regulation [Donato 2005, PMID 16166294]
- Upstream: XIAP inhibits (-) CASP9 by physical interaction [Salvesen GS 2002, PMID 12042762] [Richter 2001, PMID 11390657] [Silke 2002, PMID 11927604]
- Upstream: BIRC2 inhibits (-) CASP9 by physical interaction [Deveraux 1998, PMID 9545235] [Deveraux QL 1999, PMID 9990849]
- Upstream: CASP3 activates (+) CASP9 by proteolytic processing [Srinivasula 1996, PMID 8900201]
- Upstream: AKT1 inhibits (-) CASP9 by phosphorylation [Hennessy 2005, PMID 16341064] [Cardone 1998, PMID 9812896]
- Upstream: CASP12 activates (+) CASP9 [Jin 2005, PMID 15725726]
- Upstream: APAF1 activates (+) CASP9 by physical interaction [Slee 1999, PMID 9922454] [Pan 1998, PMID 9488720]
- Downstream: CASP9 inhibits (-) BIRC6 by proteolytic processing [Qiu 2005, PMID 15507451]
- Downstream: CASP9 activates (+) Apoptosis [Allan 2009, PMID 19788417]
- Downstream: CASP9 activates (+) CASP7 by proteolytic processing. Extracted automatically from Kegg XML filespath:hsa04210 [Guerrero 2008, PMID 17899380] [Slee 1999, PMID 9922454]
- Downstream: CASP9 inhibits (-) LYN by proteolytic processing [Luciano 2003, PMID 12586738]
- Downstream: CASP9 activates (+) CASP3 by proteolytic processing [Li 1997, PMID 9390557]
- Interacts with: APAF1 (Y2H) [PMID 9390557, 17145710]; CARD8 [PMID 11408476]; BCL2L1 (IP) [PMID 16189514]; XIAP (IP) [PMID 11242052, 11801603, 16189514]; NOD1 (IP) [PMID 10329646, 16189514]; BIRC5 (IP) [PMID 11024045, 16189514]; CASP3 [PMID 11230124]; BIRC2 (IP) [PMID 11084335, 16189514]; GZMB (IP) [PMID 16189514]; BIRC7 (Y2H) [PMID 11024045, 17145710]; CYCS (IP) [PMID 16713569]